Automatic matches of the figure's words to Mus musculus gene names (unchecked): Pd, st, Keap1

Caption: ST plays an antioxidant role in PD models through activating the Keap1/Nrf2 signaling pathway
Paper: Stigmasterol exerts antioxidant effects through activation of the Keap1/Nrf2 signaling pathway in Parkinson’s disease model. Yanfei Tong, et al. J Transl Med. 2026;24(NA). PMC12763839, F7
Pathway figure: Stigmasterol exerts antioxidant effects through activation of the Keap1/Nrf2 signaling pathway in Parkinson’s disease model
